ESR1 (Homo sapiens): relations recorded in PhosphoSitePlus

ESR1 has its phosphorylation controlled by ABL1 [PMID 20101225, 30692633]; AKT1 [PMID 7838153, 9337862, 9528769, 10949034, 11108261, 11139588 and 52 more]; AKT2 [PMID 7838153, 9337862, 9528769, 10949034, 11108261, 11139588 and 40 more]; AURKA [PMID 7838153, 9337862, 9528769, 10949034, 11108261, 11139588 and 52 more]; CDK2 [PMID 7476978, 7491495, 8308015, 9528769, 10428798, 10949034 and 87 more]; CDK3 [PMID 7476978, 7491495, 8308015, 9528769, 10428798, 10949034 and 83 more]; CDK7 [PMID 7476978, 7491495, 8308015, 9528769, 10428798, 10949034 and 81 more]; CHUK [PMID 7476978, 7491495, 8308015, 9528769, 10428798, 10949034 and 81 more]; CSNK2A1 [PMID 7838153, 9337862, 9528769, 10949034, 11108261, 11139588 and 41 more]; EGFR [PMID 7476978, 7491495, 8308015, 9528769, 10428798, 10949034 and 81 more]; GSK3B [PMID 7476978, 7491495, 8308015, 9528769, 10428798, 10949034 and 83 more]; IGF1R [PMID 20101225, 30692633]; IKBKE [PMID 7838153, 9337862, 9528769, 10949034, 11108261, 11139588 and 40 more]; LCK [PMID 7539106, 9500442, 10571988, 11145737, 16741565, 17068199 and 4 more]; MAPK1 [PMID 7476978, 7491495, 7689695, 7784095, 7984152, 8180109 and 91 more]; MAPK14 [PMID 7476978, 7491495, 8308015, 9528769, 10428798, 10949034 and 88 more]; MAPK3 [PMID 7476978, 7491495, 7689695, 7784095, 7984152, 8180109 and 91 more]; MTOR [PMID 7476978, 7491495, 8308015, 9528769, 10428798, 10949034 and 83 more]; NLK [PMID 7476978, 7491495, 7838153, 8308015, 9337862, 9528769 and 98 more]; PAK1 [PMID 12374744, 15193262, 15604293, 16452229, 16741565, 17068199 and 10 more]; PAK4 [PMID 12374744, 15193262, 15604293, 16452229, 16741565, 17068199 and 10 more]; PRKACA [PMID 9891036, 12374744, 15193262, 15604293, 16452229, 16741565 and 13 more]; RPS6KA1 [PMID 7838153, 9337862, 9528769, 10949034, 11108261, 11139588 and 40 more]; RPS6KA3 [PMID 7838153, 9337862, 9528769, 10949034, 11108261, 11139588 and 40 more]; RPS6KB1 [PMID 7838153, 9337862, 9528769, 10949034, 11108261, 11139588 and 40 more].
ESR1 has its phosphorylation controlled by SRC [PMID 7539106, 9500442, 10571988, 11145737, 16741565, 17068199 and 4 more]; TBK1 [PMID 12374744, 15193262, 15604293, 16452229, 16741565, 17068199 and 10 more].
ESR1 has its state changed by IGF1R [PMID 20101225, 23094148, 30692633].